MNXR173318: Nicotine:(acceptor) 6-oxidoreductase (hydroxylating)

Reaction: AH2 (MNXM1102421) + (S)-6-hydroxynicotine (MNXM1791) = A (MNXM35) + (R)-nicotine (MNXM9500) + H2O (WATER)
Not balanced or not checked.
Compounds:
- AH2 (MNXM1102421; seedM:cpd11610)
- (S)-6-hydroxynicotine (MNXM1791; chebi:58182), C10H15N2O, charge 1, SMILES C[NH+]1CCC[C@H]1C1=CN=C(O)C=C1
- A (MNXM35; chebi:13193), H4*, charge 0, SMILES [H][*]([H])([H])[H]
- (R)-nicotine (MNXM9500; chebi:79008), C10H15N2, charge 1, SMILES C[NH+]1CCC[C@@H]1C1=CN=CC=C1
- H2O (WATER; mnx:WATER), H2O, charge 0, SMILES [H]O[H]
EC numbers: 1.5.99.4 (nicotine 6-hydroxylase)

The same reaction in each source database:
- ModelSEED rxn15375 (Nicotine:(acceptor) 6-oxidoreductase (hydroxylating); R02860): H2O + A + (R)-Nicotine = (S)-6-Hydroxynicotine + AH2
